Curated lipid reactions of one Arabidopsis thaliana enzyme (SwissLipids):

1. 1 O2 + 1 L-isoleucine-( )-7-isojasmonate + 1 H+ + 1 NADPH => 1 H2O + 1 L-isoleucine-( )-12-hydroxy-7-isojasmonate + 1 NADP+ (RHEA:54809)
2. 1 O2 + 1 a jasmonyl-L-isoleucinate + 1 NADPH + 1 H+ => 1 NADP+ + 1 H2O + 1 L-isoleucine-12-hydroxyjasmonate (RHEA:55165)

The entry described above is CYP94B3 (Cytochrome P450 94B3, Q9SMP5), Arabidopsis thaliana.